MNXR176439: RXN-12521.c

Reaction: NADP(+) (MNXM5) + Trans-3-enoyl-CoAs (MNXM683722) = a (2E,4E)-(5,6-saturated)-dienoyl-CoA (MNXM729024) + NADPH (MNXM738702)
Not balanced or not checked.
Compounds:
- NADP(+) (MNXM5; chebi:58349), C21H25N7O17P3, charge -3, SMILES NC(=O)C1=CC=C[N+]([C@@H]2O[C@H](COP(=O)([O-])OP(=O)([O-])OC[C@H]3O[C@@H](N4C=NC5=C4N=CN=C5N)[C@H](OP(=O)([O-])[O-])[C@@H]3O)[C@@H](O)[C@H]2O)=C1
- Trans-3-enoyl-CoAs (MNXM683722; seedM:cpd28272), C25H35N7O17P3S*, charge -4, SMILES [*]/C=C/CC(=O)SCCNC(=O)CCNC(=O)[C@H](O)C(C)(C)COP(=O)([O-])OP(=O)([O-])OC[C@H]1O[C@@H](N2C=NC3=C(N)N=CN=C32)[C@H](O)[C@@H]1OP(=O)([O-])[O-]
- a (2E,4E)-(5,6-saturated)-dienoyl-CoA (MNXM729024; chebi:85111), C27H37N7O17P3S*, charge -4, SMILES [*]C/C=C/C=C/C(=O)SCCNC(=O)CCNC(=O)[C@H](O)C(C)(C)COP(=O)([O-])OP(=O)([O-])OC[C@H]1O[C@@H](N2C=NC3=C2N=CN=C3N)[C@H](O)[C@@H]1OP(=O)([O-])[O-]
- NADPH (MNXM738702; chebi:57783), C21H26N7O17P3, charge -4, SMILES NC(=O)C1=CN([C@@H]2O[C@H](COP(=O)([O-])OP(=O)([O-])OC[C@H]3O[C@@H](N4C=NC5=C4N=CN=C5N)[C@H](OP(=O)([O-])[O-])[C@@H]3O)[C@@H](O)[C@H]2O)C=CC1
EC numbers: 1.3.1.34 (2,4-dienoyl-CoA reductase [(2E)-enoyl-CoA-producing])

The same reaction in each source database:
- ModelSEED rxn22968 (RXN-12521.c): NADPH + TETRADEHYDROACYL-COA = NADP + Trans-3-enoyl-CoAs
